MNXR166479: molybdopterin synthase

Reaction: 2 [molybdopterin-synthase sulfur-carrier protein]-C-terminal Gly-Gly (MNXM1090440) + molybdopterin (MNXM1365590) = cyclic pyranopterin phosphate (MNXM1107741) + 2 [molybdopterin-synthase sulfur-carrier protein]-C-terminal-Gly-aminoethanethioate (MNXM1563509) + H2O (WATER)
Not balanced or not checked.
Compounds:
- [molybdopterin-synthase sulfur-carrier protein]-C-terminal Gly-Gly (MNXM1090440; rheaG:12202)
- molybdopterin (MNXM1365590; chebi:58698), C10H11N5O6PS2, charge -3, SMILES NC1=NC2=C(N[C@H]3C(S)=C([S-])[C@@H](COP(=O)([O-])[O-])O[C@H]3N2)C(=O)N1
- cyclic pyranopterin phosphate (MNXM1107741; metacycM:PRECURSOR-Z), C10H11N5O7P, charge -1, SMILES NC1=NC2=C(N[C@H]3C(=O)C4OP(=O)([O-])OCC4O[C@H]3N2)C(=O)N1
- [molybdopterin-synthase sulfur-carrier protein]-C-terminal-Gly-aminoethanethioate (MNXM1563509; rheaG:19907)
- H2O (WATER; mnx:WATER), H2O, charge 0, SMILES [H]O[H]
EC numbers: 2.8.1.12 (molybdopterin synthase)

The same reaction in each source database:
- Rhea 26333: 2 [molybdopterin-synthase sulfur-carrier protein]-C-terminal-Gly-aminoethanethioate + cyclic pyranopterin phosphate + H2O = molybdopterin + 2 [molybdopterin-synthase sulfur-carrier protein]-C-terminal Gly-Gly + 2 H(+)
